Type: synthetic organic

Targets:
1. phosphatidylinositol-4,5-bisphosphate 3-kinase catalytic subunit alpha [PIK3CA] (inhibitor, inhibition; pKi 6.9; human; PMID 24754609)
2. phosphatidylinositol-4,5-bisphosphate 3-kinase catalytic subunit gamma [PIK3CG] (inhibitor, inhibition, selective; pKi 8.7; human; PMID 24754609)

Ligand: compound 22 [PMID: 24754609]